Drug group: Sulfamonomethoxine
KEGG drug group DG01204

## Class
  Antibacterial
  DG01787  Sulfonamide antibacterial
  DG01786  Long-acting sulfonamide

## Members
  D01141  Sulfamonomethoxine (JAN/USAN/INN)
  D02001  Sulfamonomethoxine sodium (JAN)
  D05023  Sulfamonomethoxine hydrate (JP18)
